# CNAG_05431 regulon

Organism: Cryptococcus neoformans H99
Source: YEASTRACT+
Targets: 1508 genes: 0 with DNA binding evidence, 1508 with expression evidence, 0 with both
Sign: positive means that the factor raises the gene's expression

RNA-seq analysis - WT vs TF Deletion (indirect evidence; PMID 29885030). Strain H99. Condition: Cells grown overnight (~18 h) at 30°C in YPD (1% yeast extract, 2% peptone, 2% dextrose) with 150 rpm shaking. Cells were pelleted, resuspended in CO2-independent medium (tissue culture medium; pH ~7.4, host-like conditions), and incubated for 1.5 h at 37°C with 150 rpm shaking. Genes positively regulated (760):
CNAG_00002, CNAG_00007, CNAG_00019, CNAG_00038, CNAG_00060, CNAG_00084, CNAG_00086, CNAG_00094, CNAG_00115, CNAG_00116, CNAG_00118, CNAG_00120, CNAG_00126, CNAG_00138, CNAG_00143, CNAG_00149, CNAG_00165, CNAG_00192, CNAG_00231, CNAG_00247, CNAG_00256, CNAG_00268, CNAG_00283, CNAG_00307, CNAG_00311,
CNAG_00316, CNAG_00326, CNAG_00329, CNAG_00334, CNAG_00347, CNAG_07253, CNAG_00351, CNAG_00356, CNAG_00360, CNAG_00373, CNAG_00386, CNAG_00391, CNAG_00393, CNAG_00417, CNAG_00434, CNAG_00441, CNAG_00447, CNAG_00456, CNAG_00475, CNAG_07362, CNAG_00483, CNAG_07952, CNAG_00490, CNAG_00499, CNAG_00509,
CNAG_00512, CNAG_00533, CNAG_00535, CNAG_00537, CNAG_00538, CNAG_00543, CNAG_07367, CNAG_00562, CNAG_00585, CNAG_00593, CNAG_00597, CNAG_00601, CNAG_00602, CNAG_00608, CNAG_07957, CNAG_07373, CNAG_00638, CNAG_00640, CNAG_00649, CNAG_00654, CNAG_00662, CNAG_00684, CNAG_00688, CNAG_00690, CNAG_00699,
CNAG_00700, CNAG_00701, CNAG_00702, CNAG_00703, CNAG_00707, CNAG_00716, CNAG_07382, CNAG_00733, CNAG_00734, CNAG_00743, CNAG_00749, CNAG_00754, CNAG_00764, CNAG_00774, CNAG_00779, CNAG_00781, CNAG_00785, CNAG_00793, CNAG_00798, CNAG_00799, CNAG_00815, CNAG_00819, CNAG_00821, CNAG_00822, CNAG_00829,
CNAG_00840, CNAG_00845, CNAG_00846, CNAG_06799, CNAG_06795, CNAG_06774, CNAG_06767, CNAG_06766, CNAG_06764, CNAG_06762, CNAG_06755, CNAG_06753, CNAG_06743, CNAG_06739, CNAG_03599, CNAG_03603, CNAG_03612, CNAG_03621, CNAG_03623, CNAG_03627, CNAG_03634, CNAG_03641, CNAG_03675, CNAG_03681, CNAG_03682,
CNAG_07473, CNAG_03693, CNAG_03694, CNAG_03700, CNAG_03701, CNAG_03719, CNAG_03725, CNAG_03729, CNAG_03735, CNAG_03739, CNAG_03748, CNAG_03764, CNAG_03779, CNAG_03780, CNAG_03812, CNAG_03833, CNAG_03848, CNAG_03862, CNAG_03863, CNAG_03878, CNAG_03890, CNAG_03898, CNAG_03899, CNAG_03910, CNAG_03911,
CNAG_03912, CNAG_03921, CNAG_03926, CNAG_03949, CNAG_03951, CNAG_03953, CNAG_03957, CNAG_03961, CNAG_03964, CNAG_03965, CNAG_03968, CNAG_03975, CNAG_03986, CNAG_04000, CNAG_04004, CNAG_04038, CNAG_04042, CNAG_04051, CNAG_04066, CNAG_04068, CNAG_04082, CNAG_04085, CNAG_04086, CNAG_04092, CNAG_04093,
CNAG_04094, CNAG_04095, CNAG_04096, CNAG_04097, CNAG_04098, CNAG_03081, CNAG_03078, CNAG_03068, CNAG_07502, CNAG_03053, CNAG_03046, CNAG_03045, CNAG_03033, CNAG_03001, CNAG_02984, CNAG_02982, CNAG_02980, CNAG_02974, CNAG_02961, CNAG_02960, CNAG_02938, CNAG_02928, CNAG_02927, CNAG_02925, CNAG_02916,
CNAG_02914, CNAG_02891, CNAG_02890, CNAG_02880, CNAG_02849, CNAG_07516, CNAG_02842, CNAG_02838, CNAG_07518, CNAG_07519, CNAG_02825, CNAG_02818, CNAG_02813, CNAG_02811, CNAG_02809, CNAG_02801, CNAG_02795, CNAG_02792, CNAG_02790, CNAG_02769, CNAG_02759, CNAG_02758, CNAG_02709, CNAG_02704, CNAG_02687,
CNAG_02681, CNAG_02657, CNAG_07535, CNAG_07536, CNAG_07540, CNAG_02588, CNAG_02572, CNAG_02565, CNAG_02564, CNAG_02562, CNAG_06880, CNAG_06881, CNAG_06900, CNAG_06906, CNAG_06917, CNAG_06919, CNAG_06922, CNAG_06931, CNAG_07796, CNAG_04976, CNAG_04984, CNAG_04985, CNAG_04990, CNAG_04997, CNAG_05002,
CNAG_05006, CNAG_05007, CNAG_05023, CNAG_05028, CNAG_05031, CNAG_05035, CNAG_07804, CNAG_05057, CNAG_05070, CNAG_05075, CNAG_05085, CNAG_05091, CNAG_05101, CNAG_05105, CNAG_05110, CNAG_05111, CNAG_05113, CNAG_05118, CNAG_05138, CNAG_05150, CNAG_05160, CNAG_05161, CNAG_05194, CNAG_05234, CNAG_05239,
CNAG_05252, CNAG_05254, CNAG_05263, CNAG_05264, CNAG_05265, CNAG_05269, CNAG_05278, CNAG_05283, CNAG_05302, CNAG_05305, CNAG_05316, CNAG_05329, CNAG_07400, CNAG_06838, CNAG_06830, CNAG_06804, CNAG_01455, CNAG_01435, CNAG_01432, CNAG_01416, CNAG_01404, CNAG_01400, CNAG_01397, CNAG_01395, CNAG_07421,
CNAG_01354, CNAG_01353, CNAG_01349, CNAG_01345, CNAG_01332, CNAG_01331, CNAG_01317, CNAG_01305, CNAG_01304, CNAG_01275, CNAG_01270, CNAG_01264, CNAG_06946, CNAG_01257, CNAG_01253, CNAG_01250, CNAG_01220, CNAG_01204, CNAG_01202, CNAG_01182, CNAG_01179, CNAG_01153, CNAG_01152, CNAG_01148, CNAG_01141,
CNAG_01140, CNAG_01138, CNAG_01136, CNAG_01130, CNAG_01111, CNAG_01110, CNAG_01104, CNAG_01054, CNAG_01049, CNAG_01019, CNAG_01003, CNAG_01000, CNAG_00992, CNAG_00990, CNAG_00989, CNAG_00986, CNAG_00972, CNAG_00935, CNAG_00930, CNAG_00919, CNAG_00906, CNAG_00899, CNAG_00898, CNAG_00894, CNAG_00891,
CNAG_00879, CNAG_07457, CNAG_02544, CNAG_02534, CNAG_02530, CNAG_02507, CNAG_02495, CNAG_02486, CNAG_02485, CNAG_07625, CNAG_02482, CNAG_07626, CNAG_07628, CNAG_02449, CNAG_02442, CNAG_02430, CNAG_02427, CNAG_02421, CNAG_02418, CNAG_02404, CNAG_02382, CNAG_02354, CNAG_02331, CNAG_02330, CNAG_02327,
CNAG_02324, CNAG_02322, CNAG_02319, CNAG_02294, CNAG_07637, CNAG_02270, CNAG_07163, CNAG_02234, CNAG_02212, CNAG_02209, CNAG_02207, CNAG_02205, CNAG_02204, CNAG_02202, CNAG_02198, CNAG_02190, CNAG_02148, CNAG_02147, CNAG_02136, CNAG_02128, CNAG_02117, CNAG_02111, CNAG_02110, CNAG_02106, CNAG_02093,
CNAG_02088, CNAG_02084, CNAG_02083, CNAG_02075, CNAG_02074, CNAG_02040, CNAG_02033, CNAG_06563, CNAG_06566, CNAG_06589, CNAG_06597, CNAG_06610, CNAG_07664, CNAG_06628, CNAG_06630, CNAG_06635, CNAG_06638, CNAG_06641, CNAG_06645, CNAG_06648, CNAG_06649, CNAG_06650, CNAG_06656, CNAG_06669, CNAG_06679,
CNAG_06684, CNAG_06686, CNAG_06689, CNAG_06699, CNAG_05696, CNAG_05705, CNAG_05711, CNAG_05719, CNAG_05721, CNAG_05725, CNAG_05730, CNAG_05740, CNAG_05742, CNAG_05751, CNAG_05753, CNAG_05775, CNAG_05799, CNAG_05800, CNAG_05809, CNAG_05813, CNAG_05814, CNAG_05816, CNAG_05826, CNAG_05827, CNAG_05833,
CNAG_05844, CNAG_05854, CNAG_07679, CNAG_05875, CNAG_05884, CNAG_05897, CNAG_05900, CNAG_05906, CNAG_05917, CNAG_05918, CNAG_05927, CNAG_05975, CNAG_05980, CNAG_03109, CNAG_03159, CNAG_03165, CNAG_03170, CNAG_03192, CNAG_03196, CNAG_03198, CNAG_03205, CNAG_03260, CNAG_03263, CNAG_03270, CNAG_03274,
CNAG_03280, CNAG_03283, CNAG_03289, CNAG_03298, CNAG_03300, CNAG_03301, CNAG_03310, CNAG_03346, CNAG_03353, CNAG_03361, CNAG_03373, CNAG_03389, CNAG_03393, CNAG_03398, CNAG_03437, CNAG_03441, CNAG_03443, CNAG_03448, CNAG_03454, CNAG_03456, CNAG_03457, CNAG_03476, CNAG_03541, CNAG_03542, CNAG_07747,
CNAG_03588, CNAG_03592, CNAG_06967, CNAG_06968, CNAG_04114, CNAG_04132, CNAG_04141, CNAG_04147, CNAG_04156, CNAG_04179, CNAG_04180, CNAG_04192, CNAG_04203, CNAG_04212, CNAG_04215, CNAG_04217, CNAG_04228, CNAG_04230, CNAG_04235, CNAG_04238, CNAG_04259, CNAG_04260, CNAG_04280, CNAG_04292, CNAG_04318,
CNAG_04334, CNAG_04338, CNAG_04347, CNAG_04355, CNAG_04356, CNAG_04358, CNAG_04360, CNAG_04370, CNAG_04372, CNAG_04375, CNAG_04389, CNAG_04400, CNAG_04441, CNAG_04448, CNAG_04452, CNAG_04516, CNAG_04517, CNAG_04522, CNAG_07778, CNAG_04535, CNAG_04536, CNAG_06997, CNAG_06998, CNAG_04926, CNAG_04901,
CNAG_04899, CNAG_04896, CNAG_04877, CNAG_04874, CNAG_04844, CNAG_04836, CNAG_04835, CNAG_04802, CNAG_04795, CNAG_04783, CNAG_07851, CNAG_04776, CNAG_04772, CNAG_04770, CNAG_04762, CNAG_04753, CNAG_04750, CNAG_04739, CNAG_04726, CNAG_04721, CNAG_04709, CNAG_04707, CNAG_04694, CNAG_04677, CNAG_04635,
CNAG_04631, CNAG_04628, CNAG_04615, CNAG_04613, CNAG_04601, CNAG_04582, CNAG_04577, CNAG_07863, CNAG_01463, CNAG_01474, CNAG_01475, CNAG_01480, CNAG_01494, CNAG_01495, CNAG_01498, CNAG_01500, CNAG_01522, CNAG_01525, CNAG_01528, CNAG_01540, CNAG_01544, CNAG_01546, CNAG_01547, CNAG_01551, CNAG_01552,
CNAG_01564, CNAG_01574, CNAG_01586, CNAG_01593, CNAG_01594, CNAG_01596, CNAG_01599, CNAG_01600, CNAG_01607, CNAG_01623, CNAG_01628, CNAG_01634, CNAG_01635, CNAG_01639, CNAG_01653, CNAG_01666, CNAG_01678, CNAG_01679, CNAG_01688, CNAG_07598, CNAG_01712, CNAG_01714, CNAG_01742, CNAG_01758, CNAG_01772,
CNAG_01789, CNAG_01797, CNAG_01799, CNAG_01810, CNAG_01819, CNAG_01820, CNAG_07608, CNAG_01833, CNAG_01843, CNAG_01870, CNAG_01874, CNAG_01877, CNAG_01884, CNAG_01890, CNAG_01894, CNAG_01899, CNAG_01917, CNAG_01943, CNAG_01953, CNAG_01955, CNAG_01974, CNAG_01980, CNAG_01981, CNAG_01993, CNAG_01995,
CNAG_01996, CNAG_02002, CNAG_02005, CNAG_02007, CNAG_02012, CNAG_06000, CNAG_06005, CNAG_06006, CNAG_07900, CNAG_06061, CNAG_06071, CNAG_06076, CNAG_06077, CNAG_06088, CNAG_06098, CNAG_06112, CNAG_06113, CNAG_06122, CNAG_06123, CNAG_06168, CNAG_06170, CNAG_06185, CNAG_06190, CNAG_06199, CNAG_07912,
CNAG_07913, CNAG_06231, CNAG_06233, CNAG_06235, CNAG_06240, CNAG_06241, CNAG_06242, CNAG_06248, CNAG_06985, CNAG_07927, CNAG_06314, CNAG_06316, CNAG_06318, CNAG_06346, CNAG_06350, CNAG_06368, CNAG_06379, CNAG_06386, CNAG_06402, CNAG_06406, CNAG_06407, CNAG_06412, CNAG_06420, CNAG_06428, CNAG_06437,
CNAG_06441, CNAG_06443, CNAG_06447, CNAG_06454, CNAG_06456, CNAG_06471, CNAG_06472, CNAG_06474, CNAG_07943, CNAG_06489, CNAG_06507, CNAG_06512, CNAG_07869, CNAG_05351, CNAG_05352, CNAG_08021, CNAG_05365, CNAG_05366, CNAG_05369, CNAG_05370, CNAG_05379, CNAG_05392, CNAG_05400, CNAG_05401, CNAG_05425,
CNAG_05431, CNAG_05446, CNAG_05449, CNAG_05452, CNAG_05455, CNAG_05460, CNAG_05465, CNAG_05473, CNAG_05475, CNAG_07881, CNAG_05486, CNAG_05497, CNAG_05501, CNAG_05502, CNAG_05507, CNAG_05509, CNAG_05525, CNAG_05554, CNAG_05556, CNAG_05566, CNAG_05568, CNAG_05597, CNAG_05600, CNAG_05603, CNAG_05617,
CNAG_05619, CNAG_05621, CNAG_05623, CNAG_05629, CNAG_05632, CNAG_05633, CNAG_05641, CNAG_05642, CNAG_05660, CNAG_05666

RNA-seq analysis - WT vs TF Deletion (indirect evidence; PMID 29885030). Strain H99. Condition: Cells grown overnight (~18 h) at 30°C in YPD (1% yeast extract, 2% peptone, 2% dextrose) with 150 rpm shaking. Cells were pelleted, resuspended in CO2-independent medium (tissue culture medium; pH ~7.4, host-like conditions), and incubated for 1.5 h at 37°C with 150 rpm shaking. Genes negatively regulated (748):
CNAG_00011, CNAG_00015, CNAG_00023, CNAG_00025, CNAG_00027, CNAG_00032, CNAG_00036, CNAG_00052, CNAG_00053, CNAG_00054, CNAG_00074, CNAG_00078, CNAG_00091, CNAG_00093, CNAG_00121, CNAG_00123, CNAG_00128, CNAG_00130, CNAG_00139, CNAG_00141, CNAG_00150, CNAG_07334, CNAG_07335, CNAG_00239, CNAG_00248,
CNAG_00267, CNAG_00274, CNAG_00301, CNAG_00315, CNAG_07350, CNAG_07351, CNAG_00346, CNAG_00375, CNAG_00404, CNAG_00407, CNAG_00408, CNAG_00409, CNAG_00436, CNAG_00438, CNAG_00444, CNAG_00454, CNAG_00474, CNAG_00480, CNAG_00497, CNAG_00503, CNAG_00522, CNAG_00528, CNAG_00542, CNAG_00546, CNAG_07955,
CNAG_00549, CNAG_00564, CNAG_00572, CNAG_00575, CNAG_00576, CNAG_00586, CNAG_00587, CNAG_00588, CNAG_00595, CNAG_00596, CNAG_00625, CNAG_00639, CNAG_00648, CNAG_00651, CNAG_00652, CNAG_00668, CNAG_00679, CNAG_00681, CNAG_00711, CNAG_00729, CNAG_00732, CNAG_00738, CNAG_00757, CNAG_00758, CNAG_00765,
CNAG_00776, CNAG_00777, CNAG_00789, CNAG_00800, CNAG_00801, CNAG_00803, CNAG_00807, CNAG_00816, CNAG_00826, CNAG_00830, CNAG_00832, CNAG_00833, CNAG_00834, CNAG_00848, CNAG_00849, CNAG_07391, CNAG_06792, CNAG_06791, CNAG_06782, CNAG_06747, CNAG_06746, CNAG_06745, CNAG_06732, CNAG_06704, CNAG_03600,
CNAG_03631, CNAG_03637, CNAG_03650, CNAG_03655, CNAG_03663, CNAG_03680, CNAG_03686, CNAG_03689, CNAG_03713, CNAG_07475, CNAG_03714, CNAG_03715, CNAG_03733, CNAG_03740, CNAG_03752, CNAG_07479, CNAG_07203, CNAG_03759, CNAG_03775, CNAG_03782, CNAG_03783, CNAG_03786, CNAG_03806, CNAG_03808, CNAG_03827,
CNAG_03828, CNAG_03837, CNAG_03838, CNAG_03844, CNAG_03857, CNAG_03858, CNAG_03867, CNAG_03868, CNAG_03873, CNAG_03876, CNAG_07482, CNAG_03889, CNAG_03893, CNAG_03922, CNAG_03935, CNAG_03938, CNAG_07486, CNAG_03958, CNAG_03966, CNAG_03992, CNAG_03997, CNAG_03998, CNAG_03999, CNAG_04006, CNAG_04013,
CNAG_04015, CNAG_04016, CNAG_07489, CNAG_04025, CNAG_04043, CNAG_04060, CNAG_06962, CNAG_03083, CNAG_03082, CNAG_03076, CNAG_03058, CNAG_03054, CNAG_03051, CNAG_03050, CNAG_03047, CNAG_03044, CNAG_03040, CNAG_03024, CNAG_03019, CNAG_03007, CNAG_02987, CNAG_02978, CNAG_02966, CNAG_02959, CNAG_02958,
CNAG_02944, CNAG_02943, CNAG_02934, CNAG_02933, CNAG_02899, CNAG_02864, CNAG_02863, CNAG_02856, CNAG_02851, CNAG_02834, CNAG_07522, CNAG_02806, CNAG_02800, CNAG_02774, CNAG_02752, CNAG_02751, CNAG_02723, CNAG_02721, CNAG_02718, CNAG_02692, CNAG_07527, CNAG_02685, CNAG_02683, CNAG_02658, CNAG_07541,
CNAG_07542, CNAG_07544, CNAG_07552, CNAG_07555, CNAG_07573, CNAG_02599, CNAG_02595, CNAG_02593, CNAG_02591, CNAG_07574, CNAG_07575, CNAG_06890, CNAG_06914, CNAG_04936, CNAG_04938, CNAG_04939, CNAG_04943, CNAG_04944, CNAG_04947, CNAG_04953, CNAG_04963, CNAG_04968, CNAG_04981, CNAG_04992, CNAG_04993,
CNAG_05032, CNAG_05036, CNAG_07807, CNAG_07808, CNAG_05081, CNAG_05089, CNAG_05097, CNAG_05104, CNAG_05115, CNAG_05123, CNAG_05131, CNAG_07815, CNAG_05142, CNAG_05167, CNAG_07817, CNAG_05178, CNAG_05180, CNAG_05184, CNAG_05244, CNAG_07975, CNAG_05256, CNAG_05258, CNAG_05260, CNAG_07826, CNAG_05299,
CNAG_05300, CNAG_05304, CNAG_05306, CNAG_05312, CNAG_05313, CNAG_05330, CNAG_06870, CNAG_06869, CNAG_06868, CNAG_06862, CNAG_06853, CNAG_06836, CNAG_06835, CNAG_06832, CNAG_07404, CNAG_06818, CNAG_06817, CNAG_06815, CNAG_06805, CNAG_07412, CNAG_07414, CNAG_01445, CNAG_01389, CNAG_01372, CNAG_01358,
CNAG_01348, CNAG_01344, CNAG_01341, CNAG_01337, CNAG_01336, CNAG_01333, CNAG_01314, CNAG_01292, CNAG_07428, CNAG_01262, CNAG_06949, CNAG_07431, CNAG_01239, CNAG_01230, CNAG_01223, CNAG_01214, CNAG_01209, CNAG_01207, CNAG_01193, CNAG_01184, CNAG_01174, CNAG_01164, CNAG_01118, CNAG_01115, CNAG_01108,
CNAG_01105, CNAG_01090, CNAG_01085, CNAG_01081, CNAG_01070, CNAG_01061, CNAG_01052, CNAG_01048, CNAG_01044, CNAG_01043, CNAG_01040, CNAG_01034, CNAG_01032, CNAG_01025, CNAG_01017, CNAG_01014, CNAG_01013, CNAG_01011, CNAG_01007, CNAG_01001, CNAG_00995, CNAG_00984, CNAG_00980, CNAG_00979, CNAG_00969,
CNAG_00967, CNAG_00964, CNAG_00961, CNAG_00934, CNAG_00925, CNAG_00915, CNAG_00914, CNAG_07448, CNAG_07982, CNAG_00909, CNAG_00904, CNAG_00876, CNAG_00870, CNAG_00860, CNAG_02554, CNAG_02528, CNAG_02527, CNAG_02526, CNAG_02524, CNAG_02523, CNAG_02510, CNAG_02470, CNAG_07627, CNAG_02455, CNAG_02448,
CNAG_02441, CNAG_02438, CNAG_02395, CNAG_07633, CNAG_02364, CNAG_02363, CNAG_02356, CNAG_02355, CNAG_02351, CNAG_02347, CNAG_02345, CNAG_02344, CNAG_02312, CNAG_02298, CNAG_02297, CNAG_02283, CNAG_07638, CNAG_02264, CNAG_02255, CNAG_02253, CNAG_02240, CNAG_02230, CNAG_02226, CNAG_02217, CNAG_02214,
CNAG_02206, CNAG_02194, CNAG_02189, CNAG_02183, CNAG_02182, CNAG_02170, CNAG_02169, CNAG_02164, CNAG_02157, CNAG_02156, CNAG_02152, CNAG_02129, CNAG_02116, CNAG_02114, CNAG_02102, CNAG_02089, CNAG_02072, CNAG_02070, CNAG_02066, CNAG_02051, CNAG_02045, CNAG_02043, CNAG_02030, CNAG_02028, CNAG_02023,
CNAG_06533, CNAG_06534, CNAG_06540, CNAG_06541, CNAG_06544, CNAG_06556, CNAG_06557, CNAG_06559, CNAG_06560, CNAG_06574, CNAG_06576, CNAG_07662, CNAG_06614, CNAG_06632, CNAG_06674, CNAG_06691, CNAG_06692, CNAG_06694, CNAG_06695, CNAG_05677, CNAG_05683, CNAG_05707, CNAG_05714, CNAG_05718, CNAG_05724,
CNAG_05731, CNAG_05737, CNAG_05771, CNAG_05784, CNAG_05807, CNAG_05815, CNAG_05817, CNAG_05818, CNAG_05834, CNAG_05835, CNAG_05842, CNAG_05843, CNAG_05853, CNAG_05861, CNAG_05864, CNAG_05871, CNAG_05915, CNAG_05931, CNAG_05939, CNAG_07683, CNAG_07684, CNAG_07695, CNAG_07701, CNAG_07703, CNAG_05962,
CNAG_05971, CNAG_05973, CNAG_03100, CNAG_03104, CNAG_03125, CNAG_03132, CNAG_03133, CNAG_03134, CNAG_03135, CNAG_03140, CNAG_03143, CNAG_03148, CNAG_03152, CNAG_03155, CNAG_03167, CNAG_03181, CNAG_03184, CNAG_03193, CNAG_03212, CNAG_03215, CNAG_03230, CNAG_03232, CNAG_03233, CNAG_03243, CNAG_03247,
CNAG_03250, CNAG_03269, CNAG_03291, CNAG_03305, CNAG_03314, CNAG_03322, CNAG_03328, CNAG_03369, CNAG_03385, CNAG_03396, CNAG_07728, CNAG_03404, CNAG_03413, CNAG_03453, CNAG_03464, CNAG_03465, CNAG_03485, CNAG_03488, CNAG_03492, CNAG_03498, CNAG_03500, CNAG_03504, CNAG_07739, CNAG_07741, CNAG_07743,
CNAG_03523, CNAG_03531, CNAG_03534, CNAG_03539, CNAG_03565, CNAG_03583, CNAG_03587, CNAG_07755, CNAG_04106, CNAG_04110, CNAG_04151, CNAG_04157, CNAG_04162, CNAG_04168, CNAG_04185, CNAG_04195, CNAG_04206, CNAG_07762, CNAG_04209, CNAG_04223, CNAG_04227, CNAG_04244, CNAG_04247, CNAG_04283, CNAG_04291,
CNAG_04294, CNAG_04307, CNAG_04314, CNAG_04315, CNAG_04322, CNAG_04326, CNAG_04345, CNAG_04350, CNAG_04357, CNAG_04373, CNAG_04377, CNAG_04380, CNAG_04386, CNAG_04388, CNAG_07765, CNAG_04396, CNAG_04412, CNAG_04434, CNAG_04459, CNAG_04471, CNAG_04479, CNAG_04505, CNAG_04506, CNAG_04507, CNAG_04511,
CNAG_04521, CNAG_06999, CNAG_07784, CNAG_07785, CNAG_04911, CNAG_04903, CNAG_04894, CNAG_04892, CNAG_04891, CNAG_04887, CNAG_07844, CNAG_04869, CNAG_04865, CNAG_04862, CNAG_04828, CNAG_04807, CNAG_04801, CNAG_04794, CNAG_04788, CNAG_04787, CNAG_04774, CNAG_04760, CNAG_04759, CNAG_04758, CNAG_04755,
CNAG_04749, CNAG_04736, CNAG_04735, CNAG_04727, CNAG_04714, CNAG_04705, CNAG_04704, CNAG_04687, CNAG_04642, CNAG_04634, CNAG_04632, CNAG_04625, CNAG_04623, CNAG_04618, CNAG_04617, CNAG_04614, CNAG_07858, CNAG_04610, CNAG_04597, CNAG_04585, CNAG_04562, CNAG_01466, CNAG_01506, CNAG_01519, CNAG_01531,
CNAG_01533, CNAG_01534, CNAG_01539, CNAG_01542, CNAG_01543, CNAG_01566, CNAG_01567, CNAG_01585, CNAG_01588, CNAG_01601, CNAG_01602, CNAG_01611, CNAG_01621, CNAG_01633, CNAG_01642, CNAG_01648, CNAG_01670, CNAG_01681, CNAG_01735, CNAG_01743, CNAG_01751, CNAG_01753, CNAG_08008, CNAG_01771, CNAG_01795,
CNAG_01815, CNAG_01824, CNAG_01844, CNAG_01854, CNAG_01855, CNAG_01903, CNAG_01915, CNAG_01919, CNAG_01921, CNAG_01942, CNAG_01946, CNAG_01959, CNAG_01963, CNAG_01977, CNAG_01978, CNAG_01982, CNAG_07618, CNAG_07619, CNAG_06009, CNAG_06016, CNAG_06017, CNAG_06019, CNAG_06035, CNAG_06050, CNAG_06052,
CNAG_06060, CNAG_06066, CNAG_06086, CNAG_06087, CNAG_06102, CNAG_06103, CNAG_06109, CNAG_06119, CNAG_06136, CNAG_06139, CNAG_06149, CNAG_06160, CNAG_06166, CNAG_06169, CNAG_06186, CNAG_06191, CNAG_06201, CNAG_06247, CNAG_06249, CNAG_06259, CNAG_06267, CNAG_07924, CNAG_06285, CNAG_06290, CNAG_06291,
CNAG_06296, CNAG_06299, CNAG_06302, CNAG_06311, CNAG_06312, CNAG_06325, CNAG_06327, CNAG_06329, CNAG_06336, CNAG_06337, CNAG_06339, CNAG_06347, CNAG_06354, CNAG_06371, CNAG_06372, CNAG_06381, CNAG_06396, CNAG_06415, CNAG_07939, CNAG_06448, CNAG_06453, CNAG_06459, CNAG_06473, CNAG_06487, CNAG_06494,
CNAG_06498, CNAG_06501, CNAG_06503, CNAG_06504, CNAG_06508, CNAG_06510, CNAG_05333, CNAG_05336, CNAG_05337, CNAG_05338, CNAG_08020, CNAG_05341, CNAG_05348, CNAG_05356, CNAG_07873, CNAG_05387, CNAG_05411, CNAG_05423, CNAG_05426, CNAG_08024, CNAG_05430, CNAG_05443, CNAG_05444, CNAG_07882, CNAG_05508,
CNAG_05520, CNAG_05521, CNAG_05528, CNAG_05543, CNAG_05544, CNAG_05547, CNAG_05565, CNAG_05583, CNAG_05608, CNAG_05639, CNAG_05643, CNAG_05653, CNAG_05654, CNAG_05664, CNAG_05665, CNAG_09000, CNAG_09002, CNAG_09004, CNAG_09005, CNAG_09006, CNAG_09007, CNAG_09009, CNAG_09012

Systematic name: CNAG_05431
Product: pH-response transcription factor pacC/RIM101
